# The 2 TMS Membrane Protein, YjcH (YjcH) Family (TC 9.B.136)

Transporter Classification Database family. Class 9: Incompletely Characterized Transport Systems; subclass 9.B: Putative transport proteins. 9 transport systems.

9.B.136.1.1  YjcH
Example: YjcH of E. coli (P0AF54) [Bacteria]
Protein: yjcH (P0AF54) - Inner membrane protein YjcH - Escherichia coli (strain K12) - 2 TMS - Cell inner membrane / Multi-pass membrane protein

9.B.136.1.2  DUF485 domain-containing protein of 125 aas and 2 TM
Example: DUF485 protein of Gordonia hydrophobica
Protein: WP_066168960.1 - DUF485 domain-containing protein - Gordonia hydrophobica - 2 TMS

9.B.136.2.1  Hypothetical protein, HP
Example: HP of Bacillus subtilis (D4G310) [Bacteria]
Protein: D4G310 - Putative uncharacterized protein ywcB - Bacillus subtilis subsp. natto BEST195 - 2 TMS

9.B.136.2.2  DUF485 domain-containing protein of 129 aas and 2 TM
Example: DUF485 protein of Ktedonospora formicarum
Protein: WP_220194381.1 - DUF485 domain-containing protein - Ktedonospora formicarum - 2 TMS

9.B.136.3.1  Hypothetical protein, HP
Example: HP of Rhodopirellula baltica (Q7UJJ3) [Bacteria]
Protein: Q7UJJ3 - Putative uncharacterized protein - Rhodopirellula baltica (strain SH1) - 2 TMS

9.B.136.3.2  DUF485 domain-containing protein of 105 aas and 2 TMSs.
Example: DUF489 protein of Anaerohalosphaera lusitana
Protein: WP_146659755.1 - DUF485 domain-containing protein - Anaerohalosphaera lusitana - 2 TMS

9.B.136.3.3  Universal stress protein family protein of 240 aas and 2 C-terminal TMSs. The N-terminal hydrophilic domain resembles a large part of the C-terminal hydrophilic domain of TC# 2.A.3.6.1.
Example: USP of Methanomassiliicoccales archaeon
Protein: OPX61096.1 - Universal stress protein family protein - Methanomassiliicoccales archaeon PtaB.Bin215 - 2 TMS

9.B.136.3.4  DUF485 domain-containing protein of 93 aas and 2 TM
Example: DUF485 protein of Dehalogenimonas lykanthroporepellens
Protein: WP_013217642.1 - DUF485 domain-containing protein - Dehalogenimonas lykanthroporepellens - 2 TMS

9.B.136.4.1  Hypothetical protein, HP
Example: HP of Ignicoccus hospitalis (A8A9N6) [Archaea]
Protein: A8A9N6 - Putative uncharacterized protein - Ignicoccus hospitalis (strain KIN4/I / DSM 18386 / JCM 14125) - 2 TMS